A mathematical model
Converted automatically from a diagram. The converter did not recognize some arrows, so a reaction below may stand for an inhibition or another kind of link.

Compartments: comp_0 (size 1); ER (size 1); default (size 1)

Species
- Endoplasmic Reticulum: symbol species_0; in default; initial 0
- PI3P: symbol species_1; in default; initial 0; CHEBI:26034
- AMBRA: symbol species_2; in default; initial 0; UniProt Q9C0C7 AMBRA1
- rep 1ab [ER]: symbol species_3; initial 0; UniProt P0DTD1 rep
- DFCP1: symbol species_4; in default; initial 0; UniProt Q9HBF4 ZFYVE1
- aa91d: symbol species_5; in default; initial 0
- rep 1ab [comp_0]: symbol species_6; initial 0; UniProt P0DTD1 rep
- rep 1ab [default]: symbol species_7; initial 0; UniProt P0DTD1 rep
- ATG14: symbol species_8; in default; initial 0; UniProt Q6ZNE5 ATG14
- species_9 [default]: initial 0
- species_10 [comp_0]: initial 0
- VPS34: symbol species_11; in default; initial 0; UniProt Q8NEB9 PIK3C3
- Beclin-1: symbol species_12; in default; initial 0; UniProt Q14457 BECN1
- VPS15	: symbol species_13; in default; initial 0; UniProt Q99570 PIK3R4
- nsp3: symbol species_14; in default; initial 0

Reactions
1. id54a76e1d: nsp3 => PI3P
   PMID 34788596
2. id38e1c2c: species_9 [default] <=> Endoplasmic Reticulum

This is WP5156 (SBML model, repository wikipathways/SARS-CoV-2-WikiPathways).

Publication: PMID 34788596

Components of the class III PI3K complex is speculated to promote SARS-CoV-2 replication. PI3P and DFCP1 contribute to the formation of double membrane vesicles needed for viral replication. Nsp3 protein from SARS-CoV 2 stimulates the accumulation of PI3P.
[CONVERSION:id5ef1e8d8] Interaction is not connected [STIMULATION:id8068fad1] Interaction is not connected [STIMULATION:id847c0669] Interaction is not connected [STIMULATION:id9fa501e6] Interaction is not connected [LINE:id38e1c2c] Invalid interaction type. [STIMULATION:id54a76e1d] Invalid interaction type. [Endoplasmic Reticulum:e769b] Shape can not be part of reaction. Tranforming to Unknown [:b9e55] Shape can not be part of reaction. Tranforming to Unknown [:bcc6a] Shape can not be part of reaction. Tranforming to Unknown